Pathway figure: Cytokine signal transduction
Paper: Structural Understanding of Interleukin 6 Family Cytokine Signaling and Targeted Therapies: Focus on Interleukin 11. Riley D. Metcalfe, et al. Front Immunol. 2020;11:1424. PMC7378365, Figure 2
Automatic matches of the figure's words to Homo sapiens gene names (unchecked): STAT1, STAT5A, STAT6, STAT2, STAT3, STAT4, STAT5B, JAK1, JAK2, JAK3, TYK2, CISH

Caption: Cytokine signal transduction. (A) General schematic of the JAK-STAT pathway. Cytokine binding results in the activation of intracellular kinases (JAKs) that phosphorylate and activate STATs, which subsequently translocate to the nucleus, resulting in altered gene expression, and negative feedback on the pathway through the SOCS proteins. (B,C) Models for complex activation. Cytokines are thought to either, (B) dimerise receptors on the cell surface, resulting in kinase autophosphorylation and activation or (C) bind to pre-dimerised receptors on the cell surface, resulting in receptor activation through conformational alterations of the receptor dimer.
